One subsystem of Model Exported from COBRA Toolbox (BioModels MODEL2408040004), a genome-scale metabolic model of an unnamed organism: 1 reaction and 1 gene.

- Adenosine 5'-triphosphate + Glycerol => Adenosine 5'-diphosphate + sn-Glycerol 3-phosphate in the cytoplasm. PL2 (EC 2.7.1.30), encoded by COBRAProtein283.

Subsystem: Glycerolipid metabolism